Organism: Mus musculus
Source: iPTMnet
Note: the organism is that of the substrates

Substrates (phosphorylation sites) (1):
- Daxx (Fas death domain-associated protein): S669 (UniProt); PMID 12529400

Enzyme: HIPK1
